Organism: Streptococcus pyogenes serotype M5 (strain Manfredo)

Sub-pathway: XMP from xanthine
Step 1 of 1: Xanthine phosphoribosyltransferase, gene xpt (SpyM50932), UniProt A2REI4, EC 2.4.2.22
  XMP + diphosphate = xanthine + 5-phospho-alpha-D-ribose 1-diphosphate [RHEA:10800]
  Location: Cytoplasm
  Function: Converts the preformed base xanthine, a product of nucleic acid breakdown, to xanthosine 5'-monophosphate (XMP), so it can be reused for RNA or DNA synthesis.
  Evidence for the pathway: by sequence model

Pathway: XMP biosynthesis via salvage pathway (purine metabolism) in Streptococcus pyogenes serotype M5 (strain Manfredo).
